# Odorant family 11
Organism: Homo sapiens
Source: GPCRdb, subfamily

Members (9):
1. OR11A1, OR11G2, OR11H1, OR11H12, OR11H2, OR11H4, OR11H6, OR11H7, OR11L1